# Hypercalin B
KEGG compound C09941

Properties
Formula: C33H42O5
Exact mass: 518.3032
Mol weight: 518.68

Cross-references
CAS: 125583-45-1
PubChem: 12127
ChEBI: 229919 5833
KNApSAcK: C00002997
NIKKAJI: J2.771.380G
